MNXR96717: Chitinase, extracellular

Reaction: beta-tri-N-acetylchitotriose + 2 H2O = 3 N-acetyl-D-glucosamine
Mass and charge balanced.
Compounds:
- beta-tri-N-acetylchitotriose (MNXM1103914; chebi:71404), C24H41N3O16, charge 0, SMILES CC(=O)N[C@@H]1[C@@H](O)[C@H](O[C@@H]2O[C@H](CO)[C@@H](O[C@@H]3O[C@H](CO)[C@@H](O)[C@H](O)[C@H]3NC(C)=O)[C@H](O)[C@H]2NC(C)=O)[C@@H](CO)O[C@H]1O
- H2O (WATER; mnx:WATER), H2O, charge 0, SMILES [H]O[H]
- N-acetyl-D-glucosamine (MNXM1105935; chebi:506227), C8H15NO6, charge 0, SMILES CC(=O)N[C@H]1C(O)O[C@H](CO)[C@@H](O)[C@@H]1O

The same reaction in each source database:
- BiGG CHTNASE: 3 N-Acetyl-D-glucosamine = 2 H2O H2O + Chtn c
- BiGG CHTNASEe (Chitinase, extracellular): 3 N-Acetyl-D-glucosamine = 2 H2O H2O + Chtn c
